Equation: a 1,2-diacyl-3-O-(beta-D-galactosyl)-sn-glycerol + UDP-alpha-D-galactose = a 1,2-diacyl-3-O-[alpha-D-galactosyl-(1->6)-beta-D-galactosyl]-sn-glycerol + UDP + H(+)
Left side:
- a 1,2-diacyl-3-O-(beta-D-galactosyl)-sn-glycerol [1,2-diacyl-3-β-D-galactosyl-sn-glycerol]: CHEBI:17615; formula C11H16O10R2, charge 0; SMILES [1*]C(=O)OC[C@H](CO[C@@H]1O[C@H](CO)[C@H](O)[C@H](O)[C@H]1O)OC([2*])=O
- UDP-alpha-D-galactose [UDP-α-D-galactose(2−)]: CHEBI:66914; formula C15H22N2O17P2, charge -2; SMILES O=c1ccn([C@@H]2O[C@H](COP(=O)([O-])OP(=O)([O-])O[C@H]3O[C@H](CO)[C@H](O)[C@H](O)[C@H]3O)[C@@H](O)[C@H]2O)c(=O)[nH]1
Right side:
- a 1,2-diacyl-3-O-[alpha-D-galactosyl-(1->6)-beta-D-galactosyl]-sn-glycerol [3-[α-D-galactosyl-(1→6)-β-D-galactosyl]-1,2-diacyl-sn-glycerol]: CHEBI:28396; formula C17H26O15R2, charge 0; SMILES [1*]C(=O)OC[C@H](CO[C@@H]1O[C@H](CO[C@H]2O[C@H](CO)[C@H](O)[C@H](O)[C@H]2O)[C@H](O)[C@H](O)[C@H]1O)OC([2*])=O
- UDP [UDP(3−)]: CHEBI:58223; formula C9H11N2O12P2, charge -3; SMILES O=c1ccn([C@@H]2O[C@H](COP(=O)([O-])OP(=O)([O-])[O-])[C@@H](O)[C@H]2O)c(=O)[nH]1
- H(+) [hydron]: CHEBI:15378; formula H, charge 1; SMILES [H+]
Reaction SMILES (left to right): [1*]C(=O)OC[C@H](CO[C@@H]1O[C@H](CO)[C@H](O)[C@H](O)[C@H]1O)OC([2*])=O.O=C1C=CN([C@@H]2O[C@H](COP(=O)([O-])OP(=O)([O-])O[C@H]3O[C@H](CO)[C@H](O)[C@H](O)[C@H]3O)[C@@H](O)[C@H]2O)C(=O)N1>>[1*]C(=O)OC[C@H](CO[C@@H]1O[C@H](CO[C@H]2O[C@H](CO)[C@H](O)[C@H](O)[C@H]2O)[C@H](O)[C@H](O)[C@H]1O)OC([2*])=O.O=C1C=CN([C@@H]2O[C@H](COP(=O)([O-])OP(=O)([O-])[O-])[C@@H](O)[C@H]2O)C(=O)N1.[H+]
Status: approved, chemically balanced.

Enzymes curated in Swiss-Prot (6 proteins, 3 organisms):
- Arabidopsis thaliana (Mouse-ear cress): DGD2 (Q8W1S1; experimental; PMID:21156807); DGD1 (Q9S7D1; by similarity)
- Glycine max (Soybean) (Glycine hispida): DGD2 (Q6DW75; by similarity); DGD1 (Q6DW76; by similarity)
- Lotus japonicus (Lotus corniculatus var. japonicus): DGD2 (Q6DW73; by similarity); DGD1 (Q6DW74; by similarity)

Literature: PMID:11696551, PMID:15590685, PMID:10973486, PMID:14600212

Enzyme classification: EC 2.4.1.241, digalactosyldiacylglycerol synthase
Gene Ontology function: GO:0046481 digalactosyldiacylglycerol synthase activity
Cross-references: MetaCyc RXN-1225; KEGG R04469
Rhea entry RHEA:10520.
